MNXR190458: 3-oxoacyl-CoA synthase (18:0)

Reaction: 3-oxooctadecanoyl-CoA (MNXM1104572) + CO2 (MNXM13) + CoA (MNXM727276) = malonyl-CoA (MNXM1106093) + hexadecanoyl-CoA (MNXM1106160) + H(+) (MNXM1)
Mass and charge balanced.
EC numbers: 2.3.1.-; 2.3.1.199 (very-long-chain 3-oxoacyl-CoA synthase)

The same reaction in each source database:
- BiGG 3OACOAS (3-oxoacyl-CoA synthase (18:0)): 3-Oxooctadecanoyl-CoA + CO2 CO2 + Coenzyme A = Malonyl CoA C24H33N7O19P3S + Palmitoyl-CoA (n-C16:0CoA)
- BiGG HMR_2190 (Very-Long-Chain 3-Oxoacyl Coenzyme A Synthase): 3-Oxooctadecanoyl-CoA + CO2 CO2 + Coenzyme A = H+ + Malonyl CoA C24H33N7O19P3S + Palmitoyl-CoA (n-C16:0CoA)
- BiGG RE0580L (RE0580): Coenzyme A + 3-Oxooctadecanoyl-CoA + CO2 CO2 = H+ + Malonyl CoA C24H33N7O19P3S + Palmitoyl-CoA (n-C16:0CoA)
- BiGG RE0580R (RE0580): Coenzyme A + CO2 CO2 + 3-Oxooctadecanoyl-CoA = H+ + Malonyl CoA C24H33N7O19P3S + Palmitoyl-CoA (n-C16:0CoA)
- KEGG R07758: Malonyl-CoA + Palmitoyl-CoA <=> 3-Oxostearoyl-CoA + CoA + CO2
- MetaCyc RXN-9543: malonyl-CoA + palmitoyl-CoA + H+ => 3-oxooctadecanoyl-CoA + CO2 + coenzyme A
- Rhea 35315: hexadecanoyl-CoA + malonyl-CoA + H(+) = 3-oxooctadecanoyl-CoA + CO2 + CoA
- SABIO-RK 15890: Palmitoyl-CoA + Malonyl-CoA = Coenzyme A + CO2 + 3-Oxooctadecanoyl-CoA
- ModelSEED rxn07572 (R07758; 3-oxo-stearoyl-[acyl-carrier protein] synthase): H+ + Malonyl-CoA + Palmitoyl-CoA = CoA + CO2 + 3-Oxostearoyl-CoA
